MNXR207268: reaction in the MetaNetX namespace

Reaction: hydrogencarbonate [side 1] + 2,4-dinitrophenyl-S-glutathione [side 1] + mono(glucosyluronic acid)bilirubin(2-) [side 2] = hydrogencarbonate [side 2] + 2,4-dinitrophenyl-S-glutathione [side 2] + mono(glucosyluronic acid)bilirubin(2-) [side 1]
Mass and charge balanced. Transport between compartments.
Compounds:
- hydrogencarbonate (MNXM1094693; chebi:17544), CHO3, charge -1, SMILES [H]OC(=O)[O-]
- 2,4-dinitrophenyl-S-glutathione (MNXM1101886; chebi:133977), C16H18N5O10S, charge -1, SMILES [NH3+][C@@H](CCC(=O)N[C@@H](CSC1=C([N+](=O)[O-])C=C([N+](=O)[O-])C=C1)C(=O)NCC(=O)[O-])C(=O)[O-]
- mono(glucosyluronic acid)bilirubin(2-) (MNXM1560568; vmhM:bilglcur), C39H42N4O12, charge -2, SMILES C=CC1=C(C)/C(=C\C2=C(C)C(CCC(=O)[O-])=C(CC3=C(CCC(=O)O[C@@H]4O[C@H](C(=O)O)[C@@H](O)[C@H](O)[C@H]4O)C(C)=C(/C=C4\N=C([O-])C(C)=C4C=C)N3)N2)N=C1O

The same reaction in each source database:
- VMH r2255: Bicarbonate [cytosol] + mono(glucosyluronic acid)bilirubin(2-) [extracellular] + 1-(S-Glutathionyl)-2,4-Dinitrobenzene [cytosol] => Bicarbonate [extracellular] + mono(glucosyluronic acid)bilirubin(2-) [cytosol] + 1-(S-Glutathionyl)-2,4-Dinitrobenzene [extracellular]
